Targeting of eEF1A1 is a novel mechanism in TGFB signaling
Translational connection of TGFβ signaling. Kah Wai Lin, et al. Small GTPases. 2011 Mar-Apr;2(2):104-108. PMC3136913, Figure 2

Targeting of eEF1A1 is a novel mechanism in TGFβ signaling. Canonical TGFβ signaling pathway involves activation of Smad2 and Smad3 proteins (Smad pathway). There are numbers of TGFβ signaling pathways that do not involve direct activation of Smads (non-Smad pathway). These non-Smad pathways include MAPK, Rho-like GTPase and PI3K/Akt, as examples. Activation of Smad and non-Smad signaling cascade ultimately leads to the transcription activation of target genes. Recently, our study uncovered that eEF1A1 is phosphorylated by type I TGFβ receptor kinase, which leads to the direct regulation of protein synthesis, without involvement of transcriptional regulation.

Candidate Homo sapiens genes, from OCR of the figure and alias matching: SMAD9, SMAD5, SMAD3, SMAD6, SMAD4, SMAD1, TGFB3, SMAD7, TGFB2, SMAD2, TGFBR1, EEF1A1, TGFB1
